Regulated operon: mntH
Species: Bacillus subtilis 168
Database: DBTBS 4.1

Genes
Genes Synonyms Direction Genome position Function COG ID
mntH ydaR - 491147..492424 COG1914P

Operon evidence: Genome analysis; downstream genes are on the opposite strand
Reference: Que Q & Helmann JD (2000)

Promoters

Binding factor Regulation Location Absolute position Binding seq.(cis-element) Experimental evidence
MntR Negative at high Mn(II) concentration ND 492465..492484 TAATTTGCCTTAAGGAAACT Que Q & Helmann JD (2000): DB GS RG HM

Terminator

Terminator sequence Absolute position Position from stop codon Free energy [kcal/mol] Downstream of
TTTCGATAAAAAAACCGGCTTCTAAAGCCGGTTTTTATTTTTCCGC
              >>>>>>>   <<<<<<<
491125..491141
6..22
-12.2
mntH
